Reaction: carbon dioxide (CHEBI:16526) + water (CHEBI:15377) => hydrogencarbonate (CHEBI:17544) + hydron (CHEBI:15378)

Mechanism proposal 1 (rating 3 of 3): The reaction proceeds in two steps. First, an OH- bound to the Zinc ion attacks the carbon dioxide substrate forming bicarbonate and leaving a water at the Zinc ion. Polarisation of the C=O bond of carbon dioxide is achieved by Thr 199. Following this step, the OH- is regenerated by deprotonation of a water molecule by His 64, with Zinc acting to increase the polarity of the OH bond by withdrawing electrons from the oxygen atom.
Step 1. The interactions between the zinc bound hydroxide, Thr199 and Gu106 serve to enhance the nucleophilicity of the hydroxide and help to orient the substrate (carbon dioxide) in the active site [PMID:12500287]. Zinc activated water attacks the carbon of carbon dioxide in a nucleophilic addition, which results in the bicarbonate moiety being bound to the zinc in a bidentate manner.
Step 2. The bicarbonate ion formed at the end of the first step is displaced by a water molecules before this step occurs [PMID:12500287]. His64 deprotonates the zinc bound water.
Step 3. Evidence suggests that upon receiving the proton from the water, the His64 flips from the "in" configuration to the "out" configuration to deliver its proton to the solution. It is possible there is a longer proton relay chain present [PMID:15667203].
Chemical components: bimolecular nucleophilic addition, overall product formed, native state of enzyme regenerated, coordination to a metal ion, overall reactant used, proton transfer
References: (PMID:2514797); (PMID:3151019); (PMID:9761692); (PMID:12500287); (PMID:9336012); (PMID:15667203)

Catalytic residues:
- Thr198 (Thr199 in PDB 1ca2 chain A, CATH 3.10.200.10): activator, electrostatic stabiliser, hydrogen bond acceptor, hydrogen bond donor, increase nucleophilicity
- Glu106 (Glu106 in PDB 1ca2 chain A, CATH 3.10.200.10): activator, electrostatic stabiliser, hydrogen bond acceptor
- His64 (His64 in PDB 1ca2 chain A, CATH 3.10.200.10): hydrogen bond acceptor, hydrogen bond donor, proton acceptor, proton donor
- His94 (His94 in PDB 1ca2 chain A, CATH 3.10.200.10): metal ligand
- His96 (His96 in PDB 1ca2 chain A, CATH 3.10.200.10): metal ligand
- His119 (His119 in PDB 1ca2 chain A, CATH 3.10.200.10): metal ligand

The enzyme is carbonate dehydratase (alpha class) (EC 4.2.1.1), M-CSA entry 216. Reference protein: CA2 (P00918) of Homo sapiens (Human).
Carbonic acid anhydrase is able to catalyse the conversion of carbon dioxide to carbonic acid and vice versa. This is important in metabolism because it enables the creation of carbonic acid, a very important buffer in the blood which has a vital role in human physiology.
